MNXR202212: reaction in the MetaNetX namespace

Reaction: N(omega),N(omega)-dimethyl-L-arginine (MNXM4046) [side 1] = N(omega),N(omega)-dimethyl-L-arginine (MNXM4046) [side 2]
Mass and charge balanced. Transport between compartments.

The same reaction in each source database:
- Rhea 75047: N(omega),N(omega)-dimethyl-L-arginine(out) = N(omega),N(omega)-dimethyl-L-arginine(in)
